Reaction: 2-oxoglutarate (MNXM1368744) + dTDP-4-amino-2,3,4,6-tetradeoxy-alpha-D-erythro-hexopyranose (MNXM7329) = dTDP-4-dehydro-2,3,6-trideoxy-alpha-D-hexopyranose (MNXM7332) + L-glutamate (MNXM741173)
Mass and charge balanced.
Compounds:
- 2-oxoglutarate (MNXM1368744; chebi:16810), C5H4O5, charge -2, SMILES O=C([O-])CCC(=O)C(=O)[O-]
- dTDP-4-amino-2,3,4,6-tetradeoxy-alpha-D-erythro-hexopyranose (MNXM7329; chebi:90945), C16H26N3O12P2, charge -1, SMILES CC1=CN([C@H]2C[C@H](O)[C@@H](COP(=O)([O-])OP(=O)([O-])O[C@@H]3CC[C@H]([NH3+])[C@@H](C)O3)O2)C(=O)NC1=O
- dTDP-4-dehydro-2,3,6-trideoxy-alpha-D-hexopyranose (MNXM7332; chebi:90944), C16H22N2O13P2, charge -2, SMILES CC1=CN([C@H]2C[C@H](O)[C@@H](COP(=O)([O-])OP(=O)([O-])O[C@@H]3CCC(=O)[C@@H](C)O3)O2)C(=O)NC1=O
- L-glutamate (MNXM741173; chebi:29985), C5H8NO4, charge -1, SMILES [NH3+][C@@H](CCC(=O)[O-])C(=O)[O-]

The same reaction in each source database:
- KEGG: dTDP-4-oxo-2,3,6-trideoxy-D-glucose + L-Glutamate <=> dTDP-4-amino-2,3,4,6-tetradeoxy-D-glucose + 2-Oxoglutarate
- MetaCyc: dTDP-4-amino-2,3,4,6-tetradeoxy-alpha-D-erythro-hexopyranose + 2-oxoglutarate <=> dTDP-4-dehydro-2,3,6-trideoxy-alpha-D-hexopyranose + L-glutamate
- Rhea: dTDP-4-amino-2,3,4,6-tetradeoxy-alpha-D-erythro-hexopyranose + 2-oxoglutarate = dTDP-4-dehydro-2,3,6-trideoxy-alpha-D-hexopyranose + L-glutamate
- ModelSEED: L-Glutamate + dTDP-4-oxo-2,3,6-trideoxy-D-glucose = 2-Oxoglutarate + dTDP-4-amino-2,3,4,6-tetradeoxy-D-glucose

Names: dTDP-4-amino-2,3,4,6-tetradeoxy-D-glucose:2-oxoglutarate aminotransferase; TDP-4-amino-2,3,4,6-tetradeoxy-D-glucose:2-oxoglutarate aminotransferase; R08931; dTDP-4-dehydro-2,3,6-trideoxy-D-glucose 4-aminotransferase
EC numbers: 2.6.1.-; 2.6.1.110 (dTDP-4-dehydro-2,3,6-trideoxy-D-glucose 4-aminotransferase)
Source identifiers: KEGG R08931, MetaCyc RXN-12407, Rhea 49144, ModelSEED rxn15872
MetaNetX MNXR112422
